An enzyme

Reaction
- (1) linoleoyl-CoA + 2 ferrocytochrome b5 + O2 + 2 H+ = gamma-linolenoyl-CoA + 2 ferricytochrome b5 + 2 H2O
- (2) alpha-linolenoyl-CoA + 2 ferrocytochrome b5 + O2 + 2 H+ = stearidonoyl-CoA + 2 ferricytochrome b5 + 2 H2O

Reactions in KEGG
- (9Z,12Z,15Z,18Z,21Z)-Tetracosapentaenoyl-CoA + 2 Ferrocytochrome b5 + Oxygen + 2 H+ <=> (6Z,9Z,12Z,15Z,18Z,21Z)-Tetracosahexaenoyl-CoA + 2 Ferricytochrome b5 + 2 H2O (R11110)
- (9Z,12Z,15Z,18Z)-Tetracosatetraenoyl-CoA + 2 Ferrocytochrome b5 + Oxygen + 2 H+ <=> (6Z,9Z,12Z,15Z,18Z)-Tetracosapentaenoyl-CoA + 2 Ferricytochrome b5 + 2 H2O (R11111)
- Oleoyl-CoA + 2 Ferrocytochrome b5 + Oxygen + 2 H+ <=> (6Z,9Z)-Octadecadienoyl-CoA + 2 Ferricytochrome b5 + 2 H2O (R12167)
- Icosenoyl-CoA + 2 Ferrocytochrome b5 + Oxygen + 2 H+ <=> (8Z,11Z)-Icosadienoyl-CoA + 2 Ferricytochrome b5 + 2 H2O (R12168)
- (11Z,14Z,17Z)-Icosatrienoyl-CoA + 2 Ferrocytochrome b5 + Oxygen + 2 H+ <=> (8Z,11Z,14Z,17Z)-Icosatetraenoyl-CoA + 2 Ferricytochrome b5 + 2 H2O (R12170)
- (11Z,14Z)-Icosadienoyl-CoA + 2 Ferrocytochrome b5 + Oxygen + 2 H+ <=> 8,11,14-Eicosatrienoyl-CoA + 2 Ferricytochrome b5 + 2 H2O (R12171)
- Palmitoyl-CoA + 2 Ferrocytochrome b5 + Oxygen + 2 H+ <=> Sapienoyl-CoA + 2 Ferricytochrome b5 + 2 H2O (R12172)
- Linoleoyl-CoA + 2 Ferrocytochrome b5 + Oxygen + 2 H+ <=> gamma-Linolenoyl-CoA + 2 Ferricytochrome b5 + 2 H2O (R03814)
- (9Z,12Z,15Z)-Octadecatrienoyl-CoA + 2 Ferrocytochrome b5 + Oxygen + 2 H+ <=> (6Z,9Z,12Z,15Z)-Octadecatetraenoyl-CoA + 2 Ferricytochrome b5 + 2 H2O (R07933)

Substrates
- linoleoyl-CoA; ferrocytochrome b5; O2; H+; alpha-linolenoyl-CoA

Products
- gamma-linolenoyl-CoA; ferricytochrome b5; H2O; stearidonoyl-CoA

Pathways
- Linoleic acid metabolism (map00591)
- Biosynthesis of unsaturated fatty acids (map01040)
- Metabolic pathways (map01100)

This enzyme is acyl-CoA 6-desaturase.
EC 1.14.19.3
Class: Oxidoreductases > Acting on paired donors, with incorporation or reduction of molecular oxygen > With oxidation of a pair of donors resulting in the reduction of O2 to two molecules of water
Systematic name: acyl-CoA,ferrocytochrome b5:oxygen oxidoreductase (6,7 cis-dehydrogenating)
Also called: Delta6-desaturase; Delta6-fatty acyl-CoA desaturase; Delta6-acyl CoA desaturase; fatty acid Delta6-desaturase; fatty acid 6-desaturase; linoleate desaturase; linoleic desaturase; linoleic acid desaturase; linoleoyl CoA desaturase; linoleoyl-coenzyme A desaturase; long-chain fatty acid Delta6-desaturase; linoleoyl-CoA,hydrogen-donor:oxygen oxidoreductase; linoleoyl-CoA desaturase; FADS2 (gene name)

Comment
- An iron protein. The enzyme introduces a cis double bond at carbon 6 of acyl-CoAs. It is a front-end desaturase, introducing the new double bond between a pre-existing double bond and the carboxyl-end of the fatty acid. The human enzyme has a broad substrate range. It also acts on palmitoyl-CoA, generating sapienoyl-CoA [4], and on (9Z,12Z,15Z,18Z,21Z)-tetracosa-9,12,15,18,21-pentaenoyl-CoA, converting it to (6Z,9Z,12Z,15Z,18Z,21Z)-tetracosa-6,9,12,15,18,21-hexaenoyl-CoA as part of a pathway that produces docosahexaenoate [3]. The enzyme contains a cytochrome b5 domain that is assumed to act in vivo as the electron donor to the active site of the desaturase.

Orthologs
- acyl-CoA 6-desaturase (Delta-6 desaturase) (FADS2, K10226): human FADS2

History
- EC 1.14.19.3 created 1986 as EC 1.14.99.25, transferred 2000 to EC 1.14.19.3, modified 2015

References
- Okayasu T et al. Purification and partial characterization of linoleoyl-CoA desaturase from rat liver microsomes. Arch Biochem Biophys 206:21-8 (1981) PMID:7212717
- Cho HP et al. Cloning, expression, and nutritional regulation of the mammalian Delta-6 desaturase. J Biol Chem 274:471-7 (1999) PMID:9867867
- Sprecher H. Metabolism of highly unsaturated n-3 and n-6 fatty acids. Biochim Biophys Acta 1486:219-31 (2000) PMID:10903473
- Ge L et al. Identification of the delta-6 desaturase of human sebaceous glands: expression and enzyme activity. J Invest Dermatol 120:707-14 (2003) PMID:12713571
- Domergue F et al. In vivo characterization of the first acyl-CoA Delta6-desaturase from a member of the plant kingdom, the microalga Ostreococcus tauri. Biochem J 389:483-90 (2005) PMID:15769252
